Avilamycin biosynthetic gene cluster (DoBISCUIT) (part 1 of 3)

Organism: Streptomyces viridochromogenes; strain Tü57

Genes, in cluster order
- aviX1 (Avil_00010, AF333038 1590-2678, +): putative GTP-binding protein. 5.1 general function
- aviX2 yefM (Avil_00020, AF333038 2870-3151, +): putative antitoxin. 5.1 general function
  PMID 11410376: Biosynthesis of the orthosomycin antibiotic avilamycin A: deductions from the molecular analysis of the avi biosynthetic gene cluster of Streptomyces viridochromogenes Tu57 and production of new antibiotics. (Chem Biol. , 2001) Curator's comment: avilamycin A生合成遺伝子クラスターの報告。 AviX2: Protein of unknown function from S. coelicolor A3(2) [Proposed function:Unknown] avi gene clusterの境界決定のための実験をしていないが、AviRb-AviZ2が生合成遺伝子だと記述している。 Related Reference ACC Q9Z4V7 PmId Curator's comment: Streptomyces coelicolor Antitoxin YefM(SCO2235) Streptomyces lividans and S. coelicolorのYefM/YoeB familyに属するTA systemの機能解析している。 S. lividans antitoxin (YefMsl), toxin (YoeBsl)の精製とTA complex(YefM/YoeBsl)はbicistronic operonのプロモーター領域へこの複合体が結合することを示した。In vivo実験でtoxin YoeBslは開始コドン下流の3塩基でmRNAを切り出すことで転写開始を抑制した。 S. coelicolorのSCOs2235(yefMsc), 2236(YoeBsc)でも同様な結果が得られた。 Avil_00030がSCO2236(YoeB)に相当する。
- aviX3 yoeB (Avil_00030, AF333038 3148-3402, +): putative toxin. 5.1 general function
  PMID 11410376: Biosynthesis of the orthosomycin antibiotic avilamycin A: deductions from the molecular analysis of the avi biosynthetic gene cluster of Streptomyces viridochromogenes Tu57 and production of new antibiotics. (Chem Biol. , 2001) Curator's comment: avilamycin A生合成遺伝子クラスターの報告。 AviX3: Protein of unknown function from S. coelicolor A3(2) [Proposed function:Unknown] avi gene clusterの境界決定のための実験をしていないが、AviRb-AviZ2が生合成遺伝子だと記述している。 Related Reference ACC Q9Z4V8 PmId Curator's comment: Streptomyces coelicolor Toxin YoeB(SCO2236) Streptomyces lividans and S. coelicolorのYefM/YoeB familyに属するTA systemの機能解析している。 S. lividans antitoxin (YefMsl), toxin (YoeBsl)の精製とTA complex(YefM/YoeBsl)はbicistronic operonのプロモーター領域へこの複合体が結合することを示した。In vivo実験でtoxin YoeBslは開始コドン下流の3塩基でmRNAを切り出すことで転写開始を抑制した。 S. coelicolorのSCOs2235(yefMsc),2236(YoeBsc)でも同様な結果が得られた。 Avil_00020がSCO2235(yefM)に相当する。
- aviX4 (Avil_00040, AF333038 4310-3624, -): hypothetical protein. 5.4 hypothetical protein
  PMID 11410376: Biosynthesis of the orthosomycin antibiotic avilamycin A: deductions from the molecular analysis of the avi biosynthetic gene cluster of Streptomyces viridochromogenes Tu57 and production of new antibiotics. (Chem Biol. , 2001) Curator's comment: avilamycin A生合成遺伝子クラスターの報告。 AviX4: - [Proposed function:Unknown] avi gene clusterの境界決定のための実験をしていないが、AviRb-AviZ2が生合成遺伝子だと記述している。
- aviX5 (Avil_00050, AF333038 4852-4307, -): hypothetical protein. 5.4 hypothetical protein
  PMID 11410376: Biosynthesis of the orthosomycin antibiotic avilamycin A: deductions from the molecular analysis of the avi biosynthetic gene cluster of Streptomyces viridochromogenes Tu57 and production of new antibiotics. (Chem Biol. , 2001) Curator's comment: avilamycin A生合成遺伝子クラスターの報告。 AviX5: - [Proposed function:Unknown] avi gene clusterの境界決定のための実験をしていないが、AviRb-AviZ2が生合成遺伝子だと記述している。
- aviRb (Avil_00060, AF333038 4931-5794, +): 23S rRNA (uridine2479-2'-O)-methyltransferase. 4.4 resistance; EC 2.1.1.-
  note: AviRb
  PMID 11181344: An ATP-binding cassette transporter and two rRNA methyltransferases are involved in resistance to avilamycin in the producer organism Streptomyces viridochromogenes Tu57. (Antimicrob Agents Chemother. , 2001) PMID 11410376: Biosynthesis of the orthosomycin antibiotic avilamycin A: deductions from the molecular analysis of the avi biosynthetic gene cluster of Streptomyces viridochromogenes Tu57 and production of new antibiotics. (Chem Biol. , 2001) PMID 12828631: The avilamycin resistance determinants AviRa and AviRb methylate 23S rRNA at the guanosine 2535 base and the uridine 2479 ribose. (Mol Microbiol. , 2003) PMID 15581897: Structure and function of the antibiotic resistance-mediating methyltransferase AviRb from Streptomyces viridochromogenes. (J Mol Biol. , 2005) Curator's comment: [PMID:11181344] avilamycin耐性遺伝子(aviABC1,aviABC2,aviRa,aviRb)のクローニングと機能解析の報告。 S. lividans TK66にてaviRbを発現させるとavilamycinに対して高い耐性を示した。基質としてE.coliの16S rRNAと23S rRNAのmixtureを使用しrRNA methyltransferase activityを調べ、aviRbがrRNA methyltransferaseであることを確認した。また、Coincubation experimentsではrRNAの異なるpositionをメチル化していると推定している。 [PMID:11410376] avilamycin A生合成遺伝子クラスターの報告。 AviRb:rRNA-methyltransferase from Chlamydia trachomatis [Proposed function:Resistance] aviRbはavilamycin resistanceに関与するrRNA-methyltransferase genesとしている。 [PMID:12828631] AviRa,AviRbの機能解析報告。 aviRaとaviRbは、23S rRNAを基質することが判明。Recombinant AviRaとAviRbは精製後も活性が残ったままで、in vitroで23S rRNA domain Vの転写を特異的にメチル化した。Reverse transcriptase primer exte
- aviX6 (Avil_00070, AF333038 5809-6159, +): hypothetical protein. 5.4 hypothetical protein
  PMID 11410376: Biosynthesis of the orthosomycin antibiotic avilamycin A: deductions from the molecular analysis of the avi biosynthetic gene cluster of Streptomyces viridochromogenes Tu57 and production of new antibiotics. (Chem Biol. , 2001) Curator's comment: avilamycin A生合成遺伝子クラスターの報告。 AviX6: - [Proposed function:Unknown]
- aviX7 (Avil_00080, AF333038 6159-6305, +): hypothetical protein. 5.4 hypothetical protein
  PMID 11410376: Biosynthesis of the orthosomycin antibiotic avilamycin A: deductions from the molecular analysis of the avi biosynthetic gene cluster of Streptomyces viridochromogenes Tu57 and production of new antibiotics. (Chem Biol. , 2001) Curator's comment: avilamycin A生合成遺伝子クラスターの報告。 AviX7: - [Proposed function:Unknown]
- aviX8 (Avil_00090, AF333038 6489-6830, +): hypothetical protein. 5.4 hypothetical protein
  PMID 11410376: Biosynthesis of the orthosomycin antibiotic avilamycin A: deductions from the molecular analysis of the avi biosynthetic gene cluster of Streptomyces viridochromogenes Tu57 and production of new antibiotics. (Chem Biol. , 2001) Curator's comment: avilamycin A生合成遺伝子クラスターの報告。 AviX8: - [Proposed function:Unknown]
- aviRa (Avil_00100, AF333038 7682-6930, -): 23S rRNA (guanine2535-N1)-methyltransferase. 4.4 resistance; EC 2.1.1.-
  PMID 11181344: An ATP-binding cassette transporter and two rRNA methyltransferases are involved in resistance to avilamycin in the producer organism Streptomyces viridochromogenes Tu57. (Antimicrob Agents Chemother. , 2001) PMID 11410376: Biosynthesis of the orthosomycin antibiotic avilamycin A: deductions from the molecular analysis of the avi biosynthetic gene cluster of Streptomyces viridochromogenes Tu57 and production of new antibiotics. (Chem Biol. , 2001) PMID 12742024: Crystal structure of the avilamycin resistance-conferring methyltransferase AviRa from Streptomyces viridochromogenes. (J Mol Biol. , 2003) PMID 12828631: The avilamycin resistance determinants AviRa and AviRb methylate 23S rRNA at the guanosine 2535 base and the uridine 2479 ribose. (Mol Microbiol. , 2003) Curator's comment: [PMID:11181344] avilamycin耐性遺伝子(aviABC1,aviABC2,aviRa,aviRb)のクローニングと機能解析の報告。 S. lividans TK66にてaviRbを発現させるとavilamycinに対して高い耐性を示した。基質としてE.coliの16S rRNAと23S rRNAのmixtureを使用しrRNA methyltransferase activityを調べ、aviRbがrRNA methyltransferaseであることを確認した。また、Coincubation experimentsではrRNAの異なるpositionをメチル化していると推定している。AviRaは既知data baseに相同性を示すエントリはなく、実験結果からAviRbと同様にAdoMet-dependent rRNA methyltransferaseであると推定している。 [PMID:11410376] avilamycin A生合成遺伝子クラスターの報告。 AviRa: - [Proposed function:Resistance] AviRaはavilamycin resistanceに関与するrRNA-methyltransferase genesとしている。 avi gene clusterの境界は実験により決定していないがこのORFが境界だと記述している。 [PMID:12742024] AviRaの結晶構造解析報告。 AviRaは、23SリボソームRNAのペプチジルトランスフェラーゼループ内の特異的グアニン塩基を特異的
- aviQ1 (Avil_00110, AF333038 7935-8903, +): putative NAD-dependent epimerase/dehydratase family protein. 2.3 modification addition of sugar moiety
  note: AviQ1
  PMID 11410376: Biosynthesis of the orthosomycin antibiotic avilamycin A: deductions from the molecular analysis of the avi biosynthetic gene cluster of Streptomyces viridochromogenes Tu57 and production of new antibiotics. (Chem Biol. , 2001) Curator's comment: avilamycin A生合成遺伝子クラスターの報告。 AviQ1: UDP-glucose 4-epimerase from T. maritima [Proposed function:Sugar biosynthesis] このORFについて機能解析はされていない。 AviQ1, AviQ2 or AviQ3がepimerization stepsに関与すると推定している。これらの遺伝子が機能する可能性のあるstepとして、4-O-methyl-D-fucose moiety生合成、2-O-isobutyryl-L-lyxose moiety生合成、methyleurekanate moiety生合成が挙げられている。しかし、AviQ1, AviQ2, AviQ3については正確な機能を予測することは難しいと記述している。 Related Reference ACC Q9L5C0 PmId Curator's comment: Bradyrhizobium japonicum UDP-galactose 4-epimerase_galE [6e-28 119 33.33] galEのcloningと特徴付け。 Escherichia coli galE mutantを相補することを確認している。B. japonicum galE geneはepimerase activityを示し、lipopolysaccharide synthesisやgalactose metabolism、あるいは両方に関与しているかもしれないと予測している。 また、galE mutant producesはO-antigenが欠落した異常なlipopolysaccharideを生産し、soybeanのnodulationに影響を与えることが示された。 ACC P13226 PmId PMID 3335481: ( , ) Curator's comment: Streptomyces lividans UDP-glucose 4-epimerase_galE (synonym:UDP-galactose 4-epimerase) [3e-20 93.6 30.25] S. lividans gal genes(galT, galE, galK)は大腸菌のgalE,galT,galK欠失株をそれぞれ相補し、galTEK operonはgalactose utilizationに関与することを示した。 Family/Domain FD IPR001509 Curator's comment: [IPR001509] NAD-dependent epimerase/dehydratase (Domain) Family: Epimerase (PF01370) NAD dependent epimerase/dehydratase family
- aviGT2 (Avil_00120, AF333038 9740-9018, -): hypothetical protein. 5.4 hypothetical protein
  note: AviGT2
  PMID 11410376: Biosynthesis of the orthosomycin antibiotic avilamycin A: deductions from the molecular analysis of the avi biosynthetic gene cluster of Streptomyces viridochromogenes Tu57 and production of new antibiotics. (Chem Biol. , 2001) Curator's comment: avilamycin A生合成遺伝子クラスターの報告。 AviGT2: Glycosyltransferase (Cps2J) from S. suis [Proposed function:Biosynthesis of the heptasaccharide chain] このORFについて機能解析はされていない。 aviGT2はheptasaccharide chainの形成に関与していると推測している。
- aviX9 (Avil_00130, AF333038 9960-11027, +): hypothetical protein. 5.4 hypothetical protein
  PMID 11410376: Biosynthesis of the orthosomycin antibiotic avilamycin A: deductions from the molecular analysis of the avi biosynthetic gene cluster of Streptomyces viridochromogenes Tu57 and production of new antibiotics. (Chem Biol. , 2001) Curator's comment: avilamycin A生合成遺伝子クラスターの報告。 AviX9: Hypothetical protein (SCF55.28c) from S. coelicolor A(3)2 [Proposed function:Unknown] このORFについて機能解析されていない。
- aviC1 (Avil_00140, AF333038 11680-11060, -): LuxR family transcriptional activator. 4.1 transcriptional regulator
  note: AviC1
  PMID 11410376: Biosynthesis of the orthosomycin antibiotic avilamycin A: deductions from the molecular analysis of the avi biosynthetic gene cluster of Streptomyces viridochromogenes Tu57 and production of new antibiotics. (Chem Biol. , 2001) PMID 19609289: Production of avilamycin A is regulated by AviC1 and AviC2, two transcriptional activators. (J Antibiot (Tokyo). , 2009) Curator's comment: [PMID:11410376] avilamycin A生合成遺伝子クラスターの報告。 AviC1: Putative two-component response regulator from S. aureus [Proposed function:Regulation] このORFの機能解析はされていない。 [PMID:19609289] AviC1とAviC2の機能解析 methyltransferase gene aviG4欠損株GW4でそれぞれ作製したaviC1, aviC2不活性化株は、両株ともgavibamycin A誘導体あるいはその中間体を生産しなかった。 RT-PCRによる転写解析結果から、aviC1, aviC2は構造遺伝子の発現を制御する事によりavilamycinの生産をpositiveに制御すると考察。aviC1がaviC2の発現を制御しており、aviC2は自己調節因子として機能するかもしれないと考察している。 AviC1, AviC2は既知のSARPやLAL familyの制御因子とは異なるとも言っている。
- aviC2 (Avil_00150, AF333038 12529-11951, -): LuxR family transcriptional activator. 4.1 transcriptional regulator
  note: AviC2
  PMID 11410376: Biosynthesis of the orthosomycin antibiotic avilamycin A: deductions from the molecular analysis of the avi biosynthetic gene cluster of Streptomyces viridochromogenes Tu57 and production of new antibiotics. (Chem Biol. , 2001) PMID 19609289: Production of avilamycin A is regulated by AviC1 and AviC2, two transcriptional activators. (J Antibiot (Tokyo). , 2009) Curator's comment: [PMID:11410376] avilamycin A生合成遺伝子クラスターの報告。 AviC2: Putative response regulator from S. noursei [Proposed function:Regulation] このORFの機能解析はされていない。 [PMID:19609289] AviC1とAviC2の機能解析 methyltransferase gene aviG4欠損株GW4でそれぞれ作製したaviC1, aviC2不活性化株は、両株ともgavibamycin A誘導体あるいはその中間体を生産しなかった。 aviC1,aviC2の過剰発現株におけるgavibamycin A1とgavibamycin A3の生産量を比較。AviC2は生産株の生理学的状態に依存したavilamycin遺伝子の正確な発現により、avilamycin生合成を制御するかもしれないと考察している。 さらに、RT-PCRによる転写解析結果から、aviC1,aviC2は構造遺伝子の発現を制御する事によりavilamycinの生産をpositiveに制御すると考察。aviC1がaviC2の発現を制御しており、aviC2は自己調節因子として機能するかもしれないと考察している。 AviC1, AviC2は既知のSARPやLAL familyの制御因子とは異なるとも言っている。
- aviX10 (Avil_00160, AF333038 12685-13095, +): hypothetical protein. 5.4 hypothetical protein
  PMID 11410376: Biosynthesis of the orthosomycin antibiotic avilamycin A: deductions from the molecular analysis of the avi biosynthetic gene cluster of Streptomyces viridochromogenes Tu57 and production of new antibiotics. (Chem Biol. , 2001) Curator's comment: avilamycin A生合成遺伝子クラスターの報告。 AviX10: - [Proposed function:Unknown]
- aviX11 (Avil_00170, AF333038 13092-13787, +): hypothetical protein. 5.4 hypothetical protein
  PMID 11410376: Biosynthesis of the orthosomycin antibiotic avilamycin A: deductions from the molecular analysis of the avi biosynthetic gene cluster of Streptomyces viridochromogenes Tu57 and production of new antibiotics. (Chem Biol. , 2001) Curator's comment: avilamycin A生合成遺伝子クラスターの報告。 AviX11: - [Proposed function:Unknown]
- aviG1 (Avil_00180, AF333038 13784-15007, +): NDP-hexose C-3 C-methyltransferase. 2-deoxy-D-evalose; 2.3 modification addition of sugar moiety; EC 2.1.1.-
  note: AviG1
  PMID 11410376: Biosynthesis of the orthosomycin antibiotic avilamycin A: deductions from the molecular analysis of the avi biosynthetic gene cluster of Streptomyces viridochromogenes Tu57 and production of new antibiotics. (Chem Biol. , 2001) PMID 11832501: Analysis of a C-methyltransferase gene (aviG1) involved in avilamycin biosynthesis in Streptomyces viridochromogenes Tu57 and complementation of a Saccharopolyspora erythraea eryBIII mutant by aviG1. (Microbiology. , 2002) Curator's comment: [PMID:11410376] avilamycin A生合成遺伝子クラスターの報告。 AviG1:TylCIII from S. fradiae [Proposed function:Sugar-biosynthesis (2-deoxy-D-evalose)] このORFについて機能解析はされていない。 AviG1によるメチル化とAviZ1あるいはAviZ2によるketoreductaseにより、C-3 positionがメチル化された2-deoxy-D-evalose moietyの生合成が完了すると推定している。 [PMID:11832501] AviG1の機能解析の報告。 aviG1不活性化株は、avilamycin生産が見られなかった。 aviG1不活性化株、erythromycin eryBIII mutant 335に対する相補実験で、それぞれの機能を回復した。 AviG1は2-deoxy-D-evalose 生合成のC-3 positionでメチル化反応すると想定され、aviG1不活性化によりevaloseの合成あるいはこの糖の付着のいずれかが妨げられるためavilamycin生産が出来なくなると推測された。また、aviG1不活性化株はerythromycin Aの生産を少量確認した(data not shown)ことから、L-mycarose生合成に関与する可能性を示した。 Related Reference ACC A4F7P8 PmId PMID 15610855: Engineering biosynthetic pathways for deoxysugars: branched-chain sugar pathways and derivatives from the antitumor tetracenomycin. (Chem Biol. , 2004) Curator's comment: Saccharopolyspora erythraea NDP-4-keto-2,6-dideoxyhexose 3-C-methyltransferase_eryBIII ery genesを含むplasmidを構築。 その結果から、 EryBIII はL-中間体で働かない。 C-3でequatorial OH基を所有するNDP-2,6-di
- aviJ (Avil_00190, AF333038 15012-16442, +): putative transporter. 4.3 transport
  note: AviJ
  PMID 11410376: Biosynthesis of the orthosomycin antibiotic avilamycin A: deductions from the molecular analysis of the avi biosynthetic gene cluster of Streptomyces viridochromogenes Tu57 and production of new antibiotics. (Chem Biol. , 2001) Curator's comment: avilamycin A生合成遺伝子クラスターの報告。 AviJ: Putative Na+/H+ antiporter from Amycolatopsis orientalis [Proposed function:Antibiotic transport] このORFについて機能解析はされていない。 Related Reference ACC Q6BJU7 PmId Curator's comment: Debaryomyces hansenii(Yeast) Putative sodium KHA1_kha1 Debaryomyces hansenii kha1の機能解析 アミノ酸配列はNa+/H+ transporterのクラスに属した。また、Na(+)に対して高い耐性を示すが、他のtoxic cationsあるいはstress factorsには耐性を示さないことを確認している。しかし、機能を同定するにはまだ実験が不十分であるとも言っている。現時点ではputative Na+ transporter。 Family/Domain FD IPR006153 Curator's comment: [IPR006153] Cation/H+ exchanger (Domain)
- aviN (Avil_00200, AF333038 16593-17624, +): putative acyltransferase. dichloroisoeverninic acid; 3.4 other modification
  PMID 9335272: Cloning of an avilamycin biosynthetic gene cluster from Streptomyces viridochromogenes Tu57. (J Bacteriol. , 1997) PMID 11410376: Biosynthesis of the orthosomycin antibiotic avilamycin A: deductions from the molecular analysis of the avi biosynthetic gene cluster of Streptomyces viridochromogenes Tu57 and production of new antibiotics. (Chem Biol. , 2001) Curator's comment: [PMID:9335272] Avilamycin生合成遺伝子クラスターの報告。 ORF1-4(orf1,aviM,aviD,aviE)のcloning。 このORFは、ORF1。truncated ORFとして取得されている。 orsellinic acid合成のためのスターターユニットを制御するORFだとしているが、機能解析はされていない。 [PMID:11410376] Avilamycin生合成遺伝子クラスターの報告。 本論文にてORF1の完全長配列が取得され、AviNと改名されている。 AviN:DpsC from Streptomyces peucetius ATCC29050 [Proposed function:Orsellinic acid biosynthesis] このORFについて機能解析はされていない。 Related Reference ACC Q0R4P5 NITE Chth_00090 PmId PMID 19266533: Dissection of two acyl-transfer reactions centered on acyl-S-carrier protein intermediates for incorporating 5-chloro-6-methyl-O-methylsalicyclic acid into chlorothricin. (Chembiochem. , 2009) Curator's comment: Streptomyces antibioticus ChlB3 [DoBISCUIT]6-methylsalicylyltransferase 異種性発現、精製したChlB1 ACP domain, ChlB2, ChlB3, ChlB6を使い、ChlB1(PKS)-ACPからChlB2(ACP)への6-methylsalicylyl transferがChlB3によるものであり、ChlB6ではできないことをHPLCで確認している。6-methylsalicylic acid(6-MSA)では活性が検出されないので、ChlB1(PKS)-ACPから6-MSAとして放出されることなく、直接ChlB2(ACP)へ移動される。
- aviM (Avil_00210, AF333038 17621-21502, +): polyketide synthase orsellinic acid synthase. iterative dichloroisoeverninic acid; 1.1 PKS
  note: AviM
  modules and substrates: 1 acetyl-CoA; malonyl-CoA
  domain order (lower case is inactive): KS - AT - TH - ACP
  PMID 9335272: Cloning of an avilamycin biosynthetic gene cluster from Streptomyces viridochromogenes Tu57. (J Bacteriol. , 1997) PMID 11410376: Biosynthesis of the orthosomycin antibiotic avilamycin A: deductions from the molecular analysis of the avi biosynthetic gene cluster of Streptomyces viridochromogenes Tu57 and production of new antibiotics. (Chem Biol. , 2001) Curator's comment: [PMID:9335272] Avilamycin生合成遺伝子クラスターの報告。 ORF1-4(orf1,aviM,aviD,aviE)のcloning。 このORFは、ORF2(aviM)。 AviMは6-methylsalicylic acid synthase(MSAS)と37% identity。 ORF2を含むプラスミドを導入したS.lividance TK24とS.coelicolor CH999の培養液からdichloroisoeverninic acidの中間体であるorsellinic acidを検出した。AviMのモチーフ構成は、MSASが持つdehydratase domainとketo reductase domainを保存しておらず、MSASと同様にthioseteraseも保存していなかった。 サザンハイブリットによりtype II polyketide synthaseではなくtype I polyketide synthaseであることを確認。 [PMID:11410376] Avilamycin生合成遺伝子クラスターの報告。 完全長のcloning解析。 AviM:6-methylsalicylic acid synthase from Penicillium patulum [Proposed function:Orsellinic acid biosynthesis] Related Reference ACC P87162 PmId Curator's comment: Aspergillus terreus_atX 6-methylsalicylic acid synthase 6-methylsalicylic acid synthase_ATXのdehydratase(DH) domainの機能的検証。 DH domainはACPに繋がれたbeta-hydroxytriketide中間体のdehydrationに関連しないが、ACPから6- methylsalicylic acidを放出するためにthioester hydrolysisを触媒することが明らかになった。 よってDH domainからTH domain(Gly904 - Thr1048の145aa)へ改名。 構造解析報告のあるEryDH4とのalignmentから、H972XXXGXXXXP motif and Asp1129 が触媒に重要な残基であると提唱されている。著者らの既報で、ATX H972A mutantがbeta-hydroxy triketideのような産